Caption: Overview on the construction of a temperature-responsive yeast cell factory for crocetin biosynthesis. (A) De novo crocetin biosynthetic pathways from glucose. The carotenogenic genes were shown in orange and the crocetin biosynthetic pathway genes were shown in red. (B) The strategy of GAL4M9 based temperature switch to synchronize zeaxanthin biosynthesis (denoted by the activity of Crt) and cleavage (denoted by the activity of CCD2, equivalent to crocetin biosynthesis). The traditional two-stage fermentation strategy (left panel) resulted in physical separation of the substrate zeaxanthin (efficient synthesis at 30°C and storage at the cellular membranes) the CCD2 enzyme (functional at lower temperatures), accordingly low zeaxanthin conversion yield. In the temperature-responsive strain, zeaxanthin biosynthesis and CCD2 functional expression were synchronized at the lower temperature stage and higher zeaxanthin conversion yield could be achieved. CrtE, lycopene ε-cyclase; CrtYB, bifunctional phytoene synthase and lycopene cyclase; CrtI, phytoene desaturase; CrtZ, β-carotene hydroxylase; CCD, carotenoid cleavage dioxygenase; ALDH, aldehyde dehydrogenase; GAL4, transcription factor for activating GAL regulon genes; GAL4M9, GAL4 mutant showing low temperature induction.
Paper: Construction of a Stable and Temperature-Responsive Yeast Cell Factory for Crocetin Biosynthesis Using CRISPR-Cas9. Tengfei Liu, et al. Front Bioeng Biotechnol. 2020;8:653. PMC7339864, F1
Pathway figure: Overview on the construction of a temperature-responsive yeast cell factory for crocetin biosynthesis
